MNXR122981: reaction in the MetaNetX namespace

Reaction: acetyl-CoA + S,S-dimethyl-beta-propiothetin + H2O = 3-hydroxypropanoyl-CoA + H(+) + acetate + dimethyl sulfide
Mass and charge balanced.
EC numbers: 2.3.1

The same reaction in each source database:
- MetaCyc RXN-9760: dimethylsulfoniopropanoate + acetyl-CoA + H2O => 3-hydroxypropanoyl-CoA + acetate + dimethyl sulfide + H+
